EMD (emerin)
Signalling relations curated in SPIKE. Organism: Homo sapiens.

Interacts with: BANF1 (IP) [PMID 16189514]; LMNA (IP) [PMID 16189514]; DBP [PMID 15140983]; CFTR (Y2H) [PMID 17145710]; CREB3 (IP) [PMID 16189514]; CTNNB1 (IP) [PMID 16858403]; SH3GL3 (IP) [PMID 16169070, 16713569]; SH3GL2 (IP) [PMID 16169070, 16713569]; COPS6 (IP) [PMID 16169070]; DPPA4 (IP) [PMID 16169070]; ACTB (IP) [PMID 16189514]; AKAP8L (IP) [PMID 16189514]; BCLAF1 (Y2H) [PMID 15009215, 17145710]; BEND7 (IP) [PMID 16189514]; FATE1 (IP) [PMID 16189514, 16713569]